Possible Homo sapiens genes, matched automatically to the figure's text: RAD51, BRCA1, ATM, SSB, RECK, ABRA, PALB2, SYCP3, RAD51B, XRCC2, BLM

Caption: KEGG pathway enrichment analysis. (A) Enrichment pathway network diagram of core genes. (B) Homologous recombination pathway
Paper: Multi-target modulation of the homologous recombination pathway by resveratrol promotes DNA damage repair in POI: integrated network pharmacology, molecular dynamics simulation, and experimental validation. Zhaoyang Yu, et al. Int J Surg. 2026 Apr;112(4). PMC13105495, F7
Pathway figure: KEGG pathway enrichment analysis
